Candidate Homo sapiens genes, from OCR of the figure and alias matching: CD4, FADD, IL17RB, MAG, TRAF3, DAB2, TAB3, IL17RC, TRAF4, USP25, MT-CO2, MCC, S100A9, MMP9, IFNG, TRAF6

Caption: Regulation of the IL-17 signalling pathway by M-glucans. DEG datasets were mapped onto the pathway using Pathview. Genes regulated by M-glucans are shown in colour, with green showing downregulation and red showing upregulation. Black solid lines represent known molecular interaction or relation (▸: activating, |: inhibiting); dotted lines represent indirect links or unknown reactions, where +p, −p, +u, and −u represent phosphorylation, dephosphorylation, ubiquitination, and deubiquitination, respectively. The symbol O represents chemical compounds, DNA, or other molecules
Paper: Deciphering the Immunostimulatory Effects of β-Glucan on a Rainbow Trout (Oncorhynchus mykiss) Macrophage-like Cell Line (RTS11) by Whole Transcriptome Analysis. Dean Porter, et al. Genes (Basel). 2023 Jun;14(6). PMC10298332, F6
Pathway figure: The IL-17 signalling pathway by M-glucans
